Comparison of CK2 knockout defects and Wnt pathway knockout defects, with a schema to indicate where in the pathway CK2 is believed to act
Gene targeting of CK2 catalytic subunits. David C. Seldin, et al. Mol Cell Biochem. ;316(0):141-147. PMC3696998, F9

Comparison of CK2 knockout defects and Wnt pathway knockout defects, with a schema to indicate where in the pathway CK2 is believed to act. Both Dvl and β-catenin have been shown to be direct CK2 targets, and thus loss of CK2 is predicted to lead to downregulation of Dvl, β-catenin, and downstream Wnt signaling. Defects of embryos in which Dvl2 [], β-catenin [], the transcription factor Lef1/ Tcf1 [], and the putative Wnt target gene Cripto1 [] are described

Automatic matches of the figure's words to Homo sapiens gene names (unchecked): CTNNB1, LEF1, SACS
